COVID-19 pandemic: the delta variant, T-cell responses, and the efficacy of developing vaccines
COVID-19 pandemic: the delta variant, T-cell responses, and the efficacy of developing vaccines. Biswajit Biswas, et al. Inflamm Res. 2022;71(4):377-396. PMC8923340, F3

A The initial target of SARS CoV2 spike protein is the ACE2 receptor, present on the cell surface. After binding to ACE2, Furin cleaves the S protein at R–R–R–R stretch of S1/S2 junction and TMPRSS2 at S2 subunit. This protease cleavage helps the virus to enter the host cell via the endocytic pathway. Subsequently, the viral RNA is recognized by cytosolic RNA sensors such as TLR 7/8, TLR 3, and RIG-I/MDA5 leading to the activation of downstream kinases of the NFκβ signaling pathway. This pathway elicits the production of various pro-inflammatory cytokines including TNFα, IL1β, and IFN-I/III, but gets suppressed by SARS CoV2 components like Nsp8, M protein, ORF3b, and Nsp13. B All the pro-inflammatory cytokines depicted in Fig. A induce the activation and cytokine production from other innate immune cells. This uncontrolled cytokine production initiates cytokine storm followed by hyperinflammation and organ damage. Increased cytokine levels also trigger activation and proliferation of adaptive immune cells which further contributes in cytokine storm (Color figure online)

Candidate Homo sapiens genes, from OCR of the figure and alias matching: TMPRSS2, ACE2, IRAK3, TRAF6, FURIN, MYD88, NRP1, TLR8, TLR7, TAB2, TAB1, TLR3, TRAF3, IRF3, IRF7, RIGI, TBK1, CXCL8, CXCL9, CD4
